Organism: Escherichia coli K-12 MG1655
EC: 2.7.7.65

Metabolites:
Cyclic di-3',5'-guanylate; Guanosine triphosphate; Pyrophosphate

Protein: diguanylate cyclase (yeaP, b1794, UniProt P76245)